Ligand: NTN3
Organism: Homo sapiens
Protein name: Netrin-3

Receptors in cell-cell communication lists:
NEO1 (Neogenin): listed by CellTalkDB, Cellinker (via LIANA), ConnectomeDB2025, HPMR (via LIANA), LIANA consensus, LRdb, NicheNet v1, NicheNet v2, OmniPath ligrecextra, Ramilowski 2015, connectomeDB2020, iTALK; secreted ligand; inferred from the human pair; literature supported; stimulation; PMID 15520228, 10366627, 28245592
CDON (Cell adhesion molecule-related/down-regulated by oncogenes): listed by CellTalkDB, Cellinker (via LIANA), HPMR (via LIANA), LIANA consensus, LRdb, NicheNet v1, NicheNet v2, OmniPath ligrecextra, Ramilowski 2015, connectomeDB2020, iTALK; secreted ligand; literature supported; stimulation; PMID 15520228
UNC5A (Netrin receptor UNC5A): listed by ConnectomeDB2025, NicheNet v1; inferred from the human pair; predicted; PMID 10366627
UNC5C (Netrin receptor UNC5C): listed by ConnectomeDB2025, NicheNet v1; inferred from the human pair; predicted; PMID 10366627
ACVR1B (Activin receptor type-1B): listed by NicheNet v1; predicted
ACVR1C (Activin receptor type-1C): listed by NicheNet v1; predicted
BOC (Brother of CDO): listed by NicheNet v1; predicted
DCC (Netrin receptor DCC): listed by ConnectomeDB2025; inferred from the human pair; PMID 10366627
NOTCH1 (Neurogenic locus notch homolog protein 1): listed by NicheNet v1; predicted
NOTCH2 (Neurogenic locus notch homolog protein 2): listed by NicheNet v1; predicted
NOTCH3 (Neurogenic locus notch homolog protein 3): listed by NicheNet v1; predicted
PTCH1 (Protein patched homolog 1): listed by NicheNet v1; predicted
PTCH2 (Protein patched homolog 2): listed by NicheNet v1; predicted
ROBO2 (Roundabout homolog 2): listed by NicheNet v1; predicted
TGFBR1 (TGF-beta receptor type-1): listed by NicheNet v1; predicted
UNC5B (Netrin receptor UNC5B): listed by ConnectomeDB2025; inferred from the human pair; PMID 10366627